MNXR96405: C 22 sterol desaturase NADP

Reaction: ergosta-5,7,22,24(28)-tetraen-3beta-ol (MNXM1109) + NADP(+) (MNXM5) + 2 H2O (WATER) = Ergosta 5 7 24 28 trienol (MNXM2492) + O2 (MNXM735438) + NADPH (MNXM738702)
Not balanced or not checked.
Compounds:
- ergosta-5,7,22,24(28)-tetraen-3beta-ol (MNXM1109; chebi:18249), C28H42O, charge 0, SMILES C=C(/C=C/[C@@H](C)[C@H]1CC[C@H]2C3=CC=C4C[C@@H](O)CC[C@]4(C)[C@H]3CC[C@]12C)C(C)C
- NADP(+) (MNXM5; chebi:58349), C21H25N7O17P3, charge -3, SMILES NC(=O)C1=CC=C[N+]([C@@H]2O[C@H](COP(=O)([O-])OP(=O)([O-])OC[C@H]3O[C@@H](N4C=NC5=C4N=CN=C5N)[C@H](OP(=O)([O-])[O-])[C@@H]3O)[C@@H](O)[C@H]2O)=C1
- H2O (WATER; mnx:WATER), H2O, charge 0, SMILES [H]O[H]
- Ergosta 5 7 24 28 trienol (MNXM2492; biggM:ergtrol)
- O2 (MNXM735438; chebi:15379), O2, charge 0, SMILES O=O
- NADPH (MNXM738702; chebi:57783), C21H26N7O17P3, charge -4, SMILES NC(=O)C1=CN([C@@H]2O[C@H](COP(=O)([O-])OP(=O)([O-])OC[C@H]3O[C@@H](N4C=NC5=C4N=CN=C5N)[C@H](OP(=O)([O-])[O-])[C@@H]3O)[C@@H](O)[C@H]2O)C=CC1

The same reaction in each source database:
- BiGG C22STDS (C 22 sterol desaturase NADP): 2 H2O H2O + Nicotinamide adenine dinucleotide phosphate + Ergosta 5 7 22 24  28  tetraen 3beta ol C28H42O = H+ + Nicotinamide adenine dinucleotide phosphate - reduced + O2 O2 + Ergosta 5 7 24 28  trienol C28H44O
